Model for intracellular HMW FGF-3 function
Signaling By Fibroblast Growth Factors: The Inside Story. Mitchell Goldfarb. Sci STKE. ;2001(106):pe37-pe37. PMC3208904, F2

Model for intracellular HMW FGF-3 function. The competing actions of multiple intrinsic trafficking motifs direct HMW FGF-3 either into the secretory pathway or to the nucleus (, ). Nuclear HMW FGF-3 probably achieves its final nucleolar localization through interaction with NoBP, and FGF-3 may act as an inhibitor of NoBP proliferative activity (). While the biochemical function of NoBP is uncertain, the homologous protein in yeast promotes maturation of ribosomal RNA precursors ().

Text mining of the figure suggests these Homo sapiens genes: CFAP97, FGFR1, EBNA1BP2, FGFR3, FGFRL1, FGFR4, FGFR2, FGF3
